Organism: Geobacillus stearothermophilus (Bacillus stearothermophilus)

Sub-pathway: (S)-dihydroorotate from bicarbonate
Step 1 of 3: Carbamoyl phosphate synthase pyrimidine-specific large chain, gene pyrAB, UniProt O50302, EC 6.3.4.16, 6.3.5.5
  hydrogencarbonate + L-glutamine + 2 ATP + H2O = carbamoyl phosphate + L-glutamate + 2 ADP + phosphate + 2 H(+) [RHEA:18633]
  hydrogencarbonate + NH4(+) + 2 ATP = carbamoyl phosphate + 2 ADP + phosphate + 2 H(+) [RHEA:18029]
  Cofactors: Mg(2+), Mn(2+)
  Function: Small subunit of the glutamine-dependent carbamoyl phosphate synthetase (CPSase). CPSase catalyzes the formation of carbamoyl phosphate from the ammonia moiety of glutamine, carbonate, and phosphate donated by ATP, constituting the first step of the biosynthetic pathway leading to pyrimidine nucleotides. The large subunit (synthetase) binds the substrates ammonia (free or transferred from glutamine from the small subunit), hydrogencarbonate and ATP and carries out an ATP-coupled ligase reaction, activating hydrogencarbonate by forming carboxy phosphate which reacts with ammonia to form carbamoyl phosphate.
  Evidence for the pathway: by sequence model

Pathway: UMP biosynthesis via de novo pathway (pyrimidine metabolism) in Geobacillus stearothermophilus (Bacillus stearothermophilus).
